Ortholog: DnaJ homolog subfamily C member 7
KEGG ortholog K09527
Symbol: DNAJC7

Functional classification
KEGG Orthology (KO) > Brite Hierarchies > Protein families: genetic information processing > Chaperones and folding catalysts
Chaperones and folding catalysts > Heat shock proteins > HSP40 / DNAJ

Genes in model organisms
Homo sapiens (human): DNAJC7
Mus musculus (house mouse): Dnajc7
Drosophila melanogaster (fruit fly): Tpr2
Arabidopsis thaliana (thale cress): TPR15, TPR16
Rattus norvegicus (rat): Dnajc7
Danio rerio (zebrafish): dnajc7
Schizosaccharomyces pombe (fission yeast): SPOM_SPBC543.02C
Oryza sativa japonica (Japanese rice): 4325176, 4338607

References
Moffatt NS et al. Role of the cochaperone Tpr2 in Hsp90 chaperoning. Biochemistry 47:8203-13 (2008) doi:10.1021/bi800770g
